# Mesd, mesoderm development candidate 2 (Rattus norvegicus)

Lipid-related gene in the LIPID MAPS Proteome Database (LMP013302). Gene ID 308796. UniProt Q5U2R7.

Map Location: 1q31
GO process: Wnt signaling pathway (IEA); protein folding (ISS); protein localization to cell surface (IEA)
GO component: endoplasmic reticulum (IEA); plasma membrane (IEA)
Domains: Mesoderm development candidate 2